MAFB (v-maf musculoaponeurotic fibrosarcoma oncogene homolog B (avian))
Signalling relations curated in SPIKE. Organism: Homo sapiens.

Member of: MAF (family)